Variant: MTHFR deficiency
KEGG variant 4524v1, Homo sapiens
Type: Loss of function
Gene: MTHFR  methylenetetrahydrofolate reductase (NADPH) isoform 2

Variations:
* mutations; OmimVar: 607093

Networks:
* Methionine metabolism (nt06030)
* Folate metabolism (nt06038)

Diseases:
* Homocystinuria (H00183)
* Neural tube defects, folate-sensitive (H00262)

References:
* Kluijtmans LA et al. Identification of four novel mutations in severe methylenetetrahydrofolate reductase deficiency. Eur J Hum Genet 6:257-65 (1998) PMID:9781030
